Eugenol (USP)
KEGG drug D04117

Properties:
Formula: C10H12O2
Exact mass: 164.0837
Mol weight: 164.20

Efficacy:
Analgesic (dental), Disinfectant

Classification:
Classification of Japanese OTC drugs > Agents for dental and stomatological use > 75 Toothache and pyorrhea remedies
Risk category of Japanese OTC drugs > Third-class OTC drugs > Inorganic and organic chemicals > Eugenol

Comment:
Eugenol is a principal ingredient of Clove oil.
Component of Neodyne (TN)
Same as: C10453
Product (mixture): D04857<JP>

Cross-references:
CAS: 97-53-0
PubChem: 47206065
PDB-CCD: EOL[PDBj]
LigandBox: D04117
NIKKAJI: J3.977B
